Organism: Homo sapiens
Source: DisGeNet, disease

Members (83):
- A2M, ABCA7, ABI3, ACE, ACHE, AMFR, APBB2, APOE, APP, ARC, ATP5F1A, BACE1, BAX, BCHE, BCL2, BDNF, BIN1, BLMH, CALM1, CASP3, CD2AP, CD33, CHRNA7, CHRNB2, CLU, CR1, CRH, CST3, CYP2D6, CYP46A1, DHCR24, DPYSL2, EIF2S1, ENO1, EPHA1, ESR1, F2, GAPDHS, GSK3B, HFE, HLA-DRB5, HMOX1, IDE, IGF1, IGF1R, IGF2, IGF2R, IL1B, INS, INSR
- LEP, MAOB, MAPT, MPO, MS4A4A, MTHFR, NCSTN, NOS3, NPY, PAXIP1, PCDH11X, PICALM, PLAU, PLCG2, PPARG, PRNP, PSEN1, PSEN2, PYY, RELN, SLC2A4, SLC30A4, SLC30A6, SOD2, SORL1, TF, TFAM, TNF, TPI1, TPP1, TREM2, VEGFA, VSNL1

Category: Alzheimer Disease, Late Onset